Pathway: malonyl-CoA biosynthesis
Organism: Thermodesulfovibrio yellowstonii (strain ATCC 51303 / DSM 11347 / YP87)

Class: Lipid metabolism

Sub-pathway: malonyl-CoA from acetyl-CoA
Step 1 of 1: Acetyl-coenzyme A carboxylase carboxyl transferase subunit alpha, gene accA (THEYE_A0319), UniProt B5YIK7, EC 2.1.3.15
  N(6)-carboxybiotinyl-L-lysyl-[protein] + acetyl-CoA = N(6)-biotinyl-L-lysyl-[protein] + malonyl-CoA [RHEA:54728]
  Location: Cytoplasm
  Evidence for the pathway: by sequence model
